Organism: Zea mays (Maize)

Member: tRNA (guanine-N(7)-)-methyltransferase, UniProt B6SHG7, EC 2.1.1.33
  guanosine(46) in tRNA + S-adenosyl-L-methionine = N(7)-methylguanosine(46) in tRNA + S-adenosyl-L-homocysteine [RHEA:42708]
  Location: Nucleus
  Evidence for the pathway: by sequence model

Pathway: N(7)-methylguanine-tRNA biosynthesis (trna modification) in Zea mays (Maize).
